Orforglipron (USAN)
KEGG drug D12536

Properties:
  Formula: C48H48F2N10O5
  Exact mass: 882.3777
  Mol weight: 882.95

Efficacy:
  Antidiabetic, Antiobesity, Glucagon-like peptide 1 (GLP-1) receptor agonist

Targets:
  GLP1R

Pathways of the targets:
  cAMP signaling pathway (hsa04024)
  Neuroactive ligand-receptor interaction (hsa04080)
  Hormone signaling (hsa04081)
  Insulin secretion (hsa04911)

Metabolism:
  Enzyme: CYP3A4

Class:
  Antidiabetic agent
  DG02044  Hypoglycemic agent
  DG01493  GLP-1 receptor agonist
  Metabolizing enzyme substrate
  DG01633  CYP3A/CYP3A4 substrate
  DG02913  CYP3A4 substrate

Classification:
  Drug groups > Antidiabetic agent > DG02044  Hypoglycemic agent > DG01493  GLP-1 receptor agonist > DG03257  Orforglipron
  Drug groups > Metabolizing enzyme substrate > DG01633  CYP3A/CYP3A4 substrate > DG02913  CYP3A4 substrate > DG03257  Orforglipron
  Target-based classification of drugs > G Protein-coupled receptors > Secretin receptor family > Glucagon > GLP1R
  Drug metabolizing enzymes and transporters [br08309.html] > Drug metabolizing enzymes

Comment:
  Treatment of hyperglycemia in people with type 2 diabetes; Treatment of obesity
  Chemical structure group: DG03257
  Product (DG03257): D12529<US>

Cross-references:
  CAS: 2212020-52-3
  PubChem: 497620949
  ChEBI: 747472
  PDB-CCD: V6G[PDBj]
